Caption: Proposed pathways for ethylene biosynthesis and signaling in ozone-exposed plants. Activity of ACC synthase (ACS), the key enzyme of this pathway, is regulated with MPK6 in Arabidopsis or SIPK in tobacco, which activity is controlled with cytosolic free Ca2+. Ethylene binds to ethylene receptors (e.g., ETR), and ethylene signal is transmitted via EIN2.
Paper: The role of phytohormone signaling in ozone-induced cell death in plants. Masanori Tamaoki. Plant Signal Behav. 2008 Mar;3(3):166-174. PMC2634110, F2
Pathway figure: Proposed pathways for ethylene biosynthesis and signaling in ozone-exposed plants
